Curated chemical-gene interactions, Comparative Toxicogenomics Database
Organism: Rattus norvegicus

The compound results in increased secretion of protein:
- Hexb (PMID 14499669)

Interactions in context:
- the compound inhibits the reaction [Ionomycin results in increased secretion of HEXB protein] (PMID 14499669)

Compound: N-(4-aminobutyl)-5-chloro-2-naphthalenesulfonamide (MeSH C033772)
